# leukemia
Organism: Homo sapiens
Source: DisGeNet, disease

Members (52):
AQP9, AR, ATM, BAD, BAP1, BIRC2, BIRC3, BLM, BRIP1, CCND1, CDKN2A, CFLAR, CSF3R, DDIT4, ERG, ESR1, FANCA, FANCC, FANCD2, FANCE, FANCF, FANCG, FGF1, FOXM1, GSTM1, GSTO1, HP, IL2, JAK2, KMT2A, KMT2E, LIG4, MGMT, MSH6, NCOA3, NF1, NRAS, PLK1, PPP1R13L, PRAME, PRF1, PRKCZ, PTEN, PTPN11, SETD2, SMPD3, SPHK1, STAG2, SYNCRIP, TNFSF10
TOP2A, WT1